Cystic Kidney Disease: the Role of Wnt Signaling
Cystic Kidney Disease: the Role of Wnt Signaling. Madeline A. Lancaster, et al. Trends Mol Med. ;16(8):349-360. PMC2919646, F2

(a) Drawing of the canonical Wnt/β-catenin pathway. In the “off” state (right), β-catenin (βCat) is targeted for degradation by phosphorylation by the destruction complex. When Wnt is present, the pathway is “on” (left), and the destruction complex is inhibited by Dvl, leading to cytosolic accumulation of β-catenin (βCat) which is transported into the nucleus where it activates transcription through Tcf. Disease proteins involved in this process are shown; activators are on the left, whereas inhibitors are on the right: PC1, Jouberin (Jbn encoded by Ahi1), Gli-similar 2 (Glis2), BBS1, BBS3, BBS4, BBS6, BBS10, BBS12, Nphp3, Inversin (Inv), Tsc1 and Tsc2 (Tsc1/2), VHL. Although not depicted, HNF1β acts upstream of the Wnt ligand. (b) Schematic of the noncanonical/planar cell polarity pathway. PCP might be activated by a Wnt ligand, followed by activation of Frizzled (Fzd) and membrane-associated Dvl. Dvl activates Ras homolog gene family member A (RhoA) or Ras-related C3 botulinum toxin substrate 1 (Rac1) to stimulate c-Jun N-terminal kinase (JNK) and Rho-associated kinase (Rock), which leads to downstream cytoskeletal rearrangements and transcriptional activation. Fuzzy (Fy) and Inturned (Int) are effectors that probably function downstream of Dvl in PCP signaling, while Fat and Dachsous (Ds) might regulate upstream of Fzd. Additional regulators and disease proteins involved include: Vangl, Prickle (Pk), c-Jun, Disheveled-associated activator of morphogenesis 1 (Daam1), Four-jointed (Fjx), Inv, Nphp3, PC1, Ofd1, BBS1, BBS4, and BBS6.

Candidate Homo sapiens genes, from OCR of the figure and alias matching: CTNNB1, GSK3B, NPHP3, TSC1, TSC2, APC, BBS12, BBS10, VHL, BBS4, BBS1, GLIS2, TEF, DAAM1, RHOA, RAC1, OFD1, UNK
Candidate Mus musculus genes, from OCR of the figure and alias matching: Ctnnb1, Gsk3b, Nphp3, Tsc1, Tsc2, Apc, Bbs12, Bbs10, Vhl, Bbs4, Bbs1, Glis2, Tef, Daam1, Rhoa, Rac1, Ofd1, Unk
